Organism: Homo sapiens
Source: CORUM
Cell line: Sf9 cells
Purification: coimmunoprecipitation
Reference: PMID 25733868

Subunits (3):
- GNG3 (G protein subunit gamma 3): Guanine nucleotide-binding protein G(I)/G(S)/G(O) subunit gamma-3
- GNB1 (G protein subunit beta 1): Guanine nucleotide-binding protein G(I)/G(S)/G(T) subunit beta-1
- GNAI1 (G protein subunit alpha i1): Guanine nucleotide-binding protein G(i) subunit alpha-1

Complex: Heterotrimeric G protein complex (GNAI1, GNB1, GNG3)
Synonyms: GNAI1-GNB1-GNG3 complex; G protein alpha-beta-gamma trimer; G-protein alphaai1-beta1-gamma3 complex
Functions: heterotrimeric G-protein complex; signal transduction; regulation of G protein-coupled receptor signaling pathway
